Pathway figure: Biosynthesis of THF
Paper: Inhibition of p-Aminobenzoate and Folate Syntheses in Plants and Apicomplexan Parasites by Natural Product Rubreserine. Djeneb Camara, et al. J Biol Chem. 2012 Jun 22;287(26):22367-22376. PMC3381196, F1

Caption: Biosynthesis of THF. A, schematic representation of the pathways found in E. coli, P. falciparum, and A. thaliana. The enzymes involved are as follows: 1, GTP cyclohydrolase I; 2, NUDIX hydrolase; 3, unspecific phosphatase; 4, dihydroneopterin aldolase; 4′,6-pyruvoyltetrahydropterin synthase; 5, GAT-ADCS (PabA and PabB in E. coli); 6, ADCL; 7, 6-hydroxymethyldihydropterin (H2Pterin) pyrophosphokinase; 8, dihydropteroate (H2Pteroate) synthase; 9, dihydrofolate (H2F) synthetase; 10, dihydrofolate reductase; 11, folylpolyglutamate synthetase; 12, thymidylate synthase. Other abbreviations: Cho, chorismate; pABA, p-aminobenzoate; H2PterinPP, 6-hydroxymethyldihydropterin pyrophosphate; H4F, tetrahydrofolate; H4F-Glun, the polyglutamylated form of H4F. Merged symbols represent bifunctional enzymes. The activities 9 and 11 are catalyzed by a single enzyme in E. coli and Plasmodium. In Plasmodium, the activity 6 remains to be identified. Above the broken line, the activities are absent in animals. The black stars show the two enzymes actually targeted by antifolate drugs. The white stars show the potential target studied in this work. B, details of the two-step pathway required for pABA synthesis. In all eukaryotes, the first step involves a bifunctional GAT-ADCS, whereas two separate proteins PabA and PabB are found in most (but not all) prokaryotes ().
